Pathway figure: Schematic representation of the sialic acid metabolism pathway in eukaryotic cells
Paper: Increasing the α 2, 6 Sialylation of Glycoproteins May Contribute to Metastatic Spread and Therapeutic Resistance in Colorectal Cancer. Jung-Jin Park, et al. Gut Liver. 2013 Nov;7(6):629-641. PMC3848550, F2
Automatic matches of the figure's words to Homo sapiens gene names (unchecked): GAL, ST6GAL1, NEU3, NEU2, NEU4, NEU1
Automatic matches of the figure's words to Mus musculus gene names (unchecked): Gal, St6gal1, Neu3, Neu2, Neu4, Neu1

Caption: Schematic representation of the sialic acid metabolism pathway in eukaryotic cells. The synthesis, activation, conjugation, and breakdown of mammalian sialic acids (N-acetyl neuraminic acid, Neu5Ac) are shown. Sialic acid is taken in through the diet or synthesized in the cytosol. From there, it is transported into the nucleus, where cytidine monophosphate (CMP)-sialic acid is synthesized. In the Golgi apparatus, ST6 Gal I transfers the sialic acid from CMP-sialic acid to a glycoprotein. ST6 Gal I is cleaved by cathepsin-like proteases, and then released from the cell. The sialylated conjugates can be cleared by neuraminidases in lysosomes, the cytosol, the plasma membrane, and mitochondria. Gal, galactose; GlcNAc, N-acetyl glucosamine; Man, mannose; Neu, neuraminidase.
